Pathway: lipopolysaccharide biosynthesis
Organism: Escherichia coli (strain UTI89 / UPEC)

Class: Bacterial outer membrane biogenesis

Member: Bifunctional polymyxin resistance protein ArnA, gene arnA (UTI89_C2537), UniProt Q1R9G0, EC 2.1.2.13, 1.1.1.305
  UDP-alpha-D-glucuronate + NAD(+) = UDP-beta-L-threo-pentopyranos-4-ulose + CO2 + NADH [RHEA:24702]
  UDP-4-amino-4-deoxy-beta-L-arabinose + (6R)-10-formyltetrahydrofolate = UDP-4-deoxy-4-formamido-beta-L-arabinose + (6S)-5,6,7,8-tetrahydrofolate + H(+) [RHEA:24706]
  Evidence for the pathway: by sequence model
Member: UDP-4-amino-4-deoxy-L-arabinose--oxoglutarate aminotransferase, gene arnB (UTI89_C2535), UniProt Q1R9G2, EC 2.6.1.87
  UDP-4-amino-4-deoxy-beta-L-arabinose + 2-oxoglutarate = UDP-beta-L-threo-pentopyranos-4-ulose + L-glutamate [RHEA:24710]
  Cofactors: pyridoxal 5'-phosphate
  Function: Catalyzes the conversion of UDP-4-keto-arabinose (UDP-Ara4O) to UDP-4-amino-4-deoxy-L-arabinose (UDP-L-Ara4N). The modified arabinose is attached to lipid A and is required for resistance to polymyxin and cationic antimicrobial peptides.
  Evidence for the pathway: by sequence model
Member: Undecaprenyl-phosphate 4-deoxy-4-formamido-L-arabinose transferase, gene arnC (UTI89_C2536), UniProt Q1R9G1, EC 2.4.2.53
  UDP-4-deoxy-4-formamido-beta-L-arabinose + di-trans,octa-cis-undecaprenyl phosphate = 4-deoxy-4-formamido-alpha-L-arabinopyranosyl di-trans,octa-cis-undecaprenyl phosphate + UDP [RHEA:27722]
  Location: Cell inner membrane; Multi-pass membrane protein
  Evidence for the pathway: by sequence model
Member: Probable 4-deoxy-4-formamido-L-arabinose-phosphoundecaprenol deformylase ArnD, gene arnD (UTI89_C2538), UniProt Q1R9F9, EC 3.5.1.n3
  4-deoxy-4-formamido-alpha-L-arabinopyranosyl di-trans,octa-cis-undecaprenyl phosphate + H2O = 4-amino-4-deoxy-alpha-L-arabinopyranosyl di-trans,octa-cis-undecaprenyl phosphate + formate [RHEA:27734]
  Function: Catalyzes the deformylation of 4-deoxy-4-formamido-L-arabinose-phosphoundecaprenol to 4-amino-4-deoxy-L-arabinose-phosphoundecaprenol. The modified arabinose is attached to lipid A and is required for resistance to polymyxin and cationic antimicrobial peptides.
  Evidence for the pathway: by sequence model
Member: Probable 4-amino-4-deoxy-L-arabinose-phosphoundecaprenol flippase subunit ArnE, gene arnE (UTI89_C2540), UniProt Q1R9F7
  Location: Cell inner membrane; Multi-pass membrane protein
  Function: Translocates 4-amino-4-deoxy-L-arabinose-phosphoundecaprenol (alpha-L-Ara4N-phosphoundecaprenol) from the cytoplasmic to the periplasmic side of the inner membrane.
  Evidence for the pathway: by sequence model
Member: Probable 4-amino-4-deoxy-L-arabinose-phosphoundecaprenol flippase subunit ArnF, gene arnF (UTI89_C2541), UniProt Q1R9F6
  Location: Cell inner membrane; Multi-pass membrane protein
  Function: Translocates 4-amino-4-deoxy-L-arabinose-phosphoundecaprenol (alpha-L-Ara4N-phosphoundecaprenol) from the cytoplasmic to the periplasmic side of the inner membrane.
  Evidence for the pathway: by sequence model
Member: 2-dehydro-3-deoxyphosphooctonate aldolase, gene kdsA (UTI89_C1409), UniProt Q1RCM3, EC 2.5.1.55
  D-arabinose 5-phosphate + phosphoenolpyruvate + H2O = 3-deoxy-alpha-D-manno-2-octulosonate-8-phosphate + phosphate [RHEA:14053]
  Location: Cytoplasm
  Evidence for the pathway: by sequence model
